XYLT2: pathway-derived functional interactions
Reactome functional interaction network. Organism: Homo sapiens.

XYLT2 acts on [catalysis] AGRN, BCAN, BGN, CSPG4, CSPG5, DCN, GPC1, GPC2, GPC3, GPC4, GPC5, GPC6, HSPG2, NCAN, SDC1, SDC2, SDC3, SDC4, VCAN.